Pathway figure: Biosynthetic pathway for heparin and HS
Paper: Engineering of routes to heparin and related polysaccharides. Ujjwal Bhaskar, et al. Appl Microbiol Biotechnol. ;93(1):1-16. PMC3252477, F4

Caption: Biosynthetic pathway for heparin and HS. Synthesis of tetrasaccharide linker attached to serine residue of core protein takes place in the endoplasmic reticulum followed by enzymatic elongation and modification of polymeric chains occurring within the Golgi.
